NCOR-SIN3-HDAC1 complex

Organism: Homo sapiens

Subunits:
Histone deacetylase 1 (HDAC1, UniProt Q13547), EC 3.5.1.98. Responsible for the deacetylation of lysine residues on the N-terminal part of the core histones (H2A, H2B, H3 and H4). Histone deacetylation gives a tag for epigenetic repression and plays an important role in transcriptional regulation, cell cycle progression and developmental events. Histone deacetylases act via the formation of large multiprotein complexes. Deacetylates SP proteins, SP1 and SP3, and regulates their function. Component of the BRG1-RB1-HDAC1 complex, which negatively regulates the CREST-mediated transcription in resting neurons. Upon calcium stimulation, HDAC1 is released from the complex and CREBBP is recruited, which facilitates transcriptional activation. Deacetylates TSHZ3 and regulates its transcriptional repressor activity. Deacetylates 'Lys-310' in RELA and thereby inhibits the transcriptional activity of NF-kappa-B. Deacetylates NR1D2 and abrogates the effect of KAT5-mediated relieving of NR1D2 transcription repression activity. Component of a RCOR/GFI/KDM1A/HDAC complex that suppresses, via histone deacetylase (HDAC) recruitment, a number of genes implicated in multilineage blood cell development. Involved in CIART-mediated transcriptional repression of the circadian transcriptional activator: CLOCK-ARNTL/BMAL1 heterodimer. Required for the transcriptional repression of circadian target genes, such as PER1, mediated by the large PER complex or CRY1 through histone deacetylation.
Nuclear receptor corepressor 2 (NCOR2, UniProt Q9Y618). Mediates the transcriptional repression activity of some nuclear receptors by promoting chromatin condensation, thus preventing access of the basal transcription. Isoform 1 and isoform 5 have different affinities for different nuclear receptors
Paired amphipathic helix protein Sin3a (SIN3A, UniProt Q96ST3). Acts as a transcriptional repressor. Corepressor for REST. Interacts with MXI1 to repress MYC responsive genes and antagonize MYC oncogenic activities. Also interacts with MXD1-MAX heterodimers to repress transcription by tethering SIN3A to DNA. Acts cooperatively with OGT to repress transcription in parallel with histone deacetylation. Involved in he control of the circadian rhythms. Required for the transcriptional repression of circadian target genes, such as PER1, mediated by the large PER complex through histone deacetylation.